Regulated operon: ydfR
Organism: Bacillus subtilis 168
Source: DBTBS 4.1

Genes
Genes Synonyms Direction Genome position Function COG ID
ydfR
- 600229..600906 COG2323S

Operon evidence: Genome analysis
Reference: Wang S, et al. (2006)

Promoters

Binding factor Regulation Location Absolute position Binding seq.(cis-element) Experimental evidence
SigG Promoter -40:+29 600844..600912 GACAGAATGAACCGACTGCCTTTCGGATATATTAAATTGCGATTGGCCGGAAGAAAAGCCAATCCCATG Wang S, et al. (2006): AR, Race-PCR

Terminator

Terminator sequence Absolute position Position from stop codon Free energy [kcal/mol] Downstream of
CGCTTGTGGCATTTTGCAGGTTTTTGTCTCTTACT
  >>>>>>      <<<<<<
600202..600219
10..27
-4.7
ydfR
